A hypothetical model for the role of phytohormone cross talk in the variation of the defences to plant pathogens under elevated CO2 concentrations
Antagonism between phytohormone signalling underlies the variation in disease susceptibility of tomato plants under elevated CO2 . Shuai Zhang, et al. J Exp Bot. 2015 Apr;66(7):1951-1963. PMC4378629, F10

A hypothetical model for the role of phytohormone cross talk in the variation of the defences to plant pathogens under elevated CO2 concentrations. Elevated [CO2] up-regulated SA synthesis and signalling, including the PR1 and NPR1 genes, but it did not up-regulate components of the JA pathway. Thus, the altered SA/JA cross talk favoured the SA pathway-dependent defence but repressed the JA pathway-dependent defence, leading to reductions in plant disease caused by tobacco mosaic virus and Pseudomonas syringae, but increases in Botrytis cinerea incidence and severity under elevated [CO2] in tomato plants.
